One subsystem of OptFlux repository model iRsp1095, a genome-scale metabolic model of an organism that the file does not name: 20 reactions.

reaction | equation | compartment | EC | gene rule | PMID
sugar phosphate isomerase | D-Arabinose5-phosphate ⇌ D-Ribulose5-phosphate | cytosol | - | - | -
ribose-5-phosphate isomerase A | D-Ribose5-phosphate ⇌ D-Ribulose5-phosphate | cytosol | - | - | -
ribulose-5-phosphate 3-epimerase | D-Ribulose5-phosphate ⇌ D-Xylulose5-phosphate | cytosol | - | - | -
transketolase | D-Glyceraldehyde3-phosphate + Sedoheptulose7-phosphate ⇌ D-Xylulose5-phosphate + D-Ribose5-phosphate | cytosol | - | - | -
phosphopentomutase | alpha-D-Ribose1-phosphate ⇌ D-Ribose5-phosphate | cytosol | - | - | -
transketolase | D-Glyceraldehyde3-phosphate + D-Fructose6-phosphate ⇌ D-Xylulose5-phosphate + D-Erythrose4-phosphate | cytosol | - | - | -
fructose-bisphosphate aldolase | Sedoheptulose1,7-bisphosphate ⇌ Glyceronephosphate + D-Erythrose4-phosphate | cytosol | - | - | -
fructose-bisphosphate aldolase | D-Fructose1,6-bisphosphate ⇌ Glyceronephosphate + D-Glyceraldehyde3-phosphate | cytosol | - | - | -
deoxyribose phosphate aldolase | 2-Deoxy-D-ribose5-phosphate ⇌ Acetaldehyde + D-Glyceraldehyde3-phosphate | cytosol | - | - | -
2-keto-3-deoxy-phosphogluconate aldolase | 2-Dehydro-3-deoxy-6-phospho-D-gluconate ⇌ D-Glyceraldehyde3-phosphate + Pyruvate | cytosol | - | - | -
2-keto-3-deoxy-phosphogluconate aldolase | 4-Hydroxy-2-oxoglutarate ⇌ Glyoxylate + Pyruvate | cytosol | - | - | -
translaldolase | D-Glyceraldehyde3-phosphate + Sedoheptulose7-phosphate ⇌ D-Fructose6-phosphate + D-Erythrose4-phosphate | cytosol | - | - | -
D-isomer specific 2-hydroxyacid dehydrogenase | D-Gluconicacid + NADP ⇌ 2-Keto-D-gluconicacid + H + NADPH | cytosol | - | - | -
quinoprotein glucose dehydrogenase | D-Glucose + Ubiquinone ⇌ Ubiquinol + D-Glucono-1,5-lactone | cytosol | - | - | -
carbohydrate kinase ribokinase family protein | D-Ribose + ATP → D-Ribose5-phosphate + H + ADP | cytosol | - | - | -
carbohydrate kinase ribokinase family protein | Deoxyribose + ATP ⇌ 2-Deoxy-D-ribose5-phosphate + H + ADP | cytosol | - | - | -
phosphopentomutase | 2-Deoxy-D-ribose1-phosphate ⇌ 2-Deoxy-D-ribose5-phosphate | cytosol | - | - | -
D-fructose 1,6-bisphosphatase | H2O + D-Fructose1,6-bisphosphate → Orthophosphate + D-Fructose6-phosphate | cytosol | - | - | -
glucose-6-phosphate 1-dehydrogenase | D-Glucose6-phosphate + NADP ⇌ D-Glucono-1,5-lactone6-phosphate + H + NADPH | cytosol | - | - | -
6-phosphogluconolactonase | D-Glucono-1,5-lactone6-phosphate + H2O → H + 6-Phospho-D-gluconate | cytosol | - | - | -

Subsystem: Pentose phosphate pathway